A mathematical model (Rhodococcus ruber)

102. R29_6_0,0: PH6_0,0 => (nothing)
   rate = cell_0_0 * T0_H_PH * PH6_0_0
103. R01_0,1: (nothing) => en_0,1
   modifiers: EWG_T_0,1 (raises the rate), CN_0,1
   rate = transcription_inducer_repressor_pair(T0_H_en, EWG_T_0_1, CN_0_1, nu_CNen, kappa_CNen, nu_WGen, kappa_WGen)
104. R02_0,1: en_0,1 => (nothing)
   rate = cell_0_1 * T0_H_en * en_0_1
105. R03_0,1: (nothing) => EN_0,1
   modifier: en_0,1 (raises the rate)
   rate = cell_0_1 * translation(T0_H_EN, en_0_1)
106. R04_0,1: EN_0,1 => (nothing)
   rate = cell_0_1 * T0_H_EN * EN_0_1
107. R05_0,1: (nothing) => ci_0,1
   modifiers: B_0,1, EN_0,1
   rate = cell_0_1 * transcription_inducer_repressor_pair(T0_H_ci, B_0_1, EN_0_1, nu_ENci, kappa_ENci, nu_Bci, kappa_Bci)
108. R06_0,1: ci_0,1 => (nothing)
   rate = cell_0_1 * T0_H_ci * ci_0_1
109. R07_0,1: (nothing) => CI_0,1
   modifier: ci_0,1 (raises the rate)
   rate = cell_0_1 * translation(T0_H_CI, ci_0_1)
110. R08_0,1: CI_0,1 => (nothing)
   rate = cell_0_1 * T0_H_CI * CI_0_1
111. R09_0,1: CI_0,1 => CN_0,1
   modifier: PTC_T_0,1 (raises the rate)
   rate = cell_0_1 * first_order_w__activator(T0_C_CI, CI_0_1, PTC_T_0_1, nu_PTCCI, kappa_PTCCI)
112. R10_0,1: CN_0,1 => (nothing)
   rate = cell_0_1 * T0_H_CI * CN_0_1
113. R11_0,1: (nothing) => hh_0,1
   modifiers: EN_0,1 (raises the rate), CN_0,1
   rate = cell_0_1 * transcription_inducer_repressor_pair(T0_H_hh, EN_0_1, CN_0_1, nu_CNhh, kappa_CNhh, nu_ENhh, kappa_ENhh)
114. R12_0,1: hh_0,1 => (nothing)
   rate = cell_0_1 * T0_H_hh * hh_0_1
115. R13_1_0,1: (nothing) => HH1_0,1
   modifier: hh_0,1 (raises the rate)
   rate = cell_0_1 * translation(T0_6H_HH, hh_0_1)
116. R13_2_0,1: (nothing) => HH2_0,1
   modifier: hh_0,1 (raises the rate)
   rate = cell_0_1 * translation(T0_6H_HH, hh_0_1)
117. R13_3_0,1: (nothing) => HH3_0,1
   modifier: hh_0,1 (raises the rate)
   rate = cell_0_1 * translation(T0_6H_HH, hh_0_1)
118. R13_4_0,1: (nothing) => HH4_0,1
   modifier: hh_0,1 (raises the rate)
   rate = cell_0_1 * translation(T0_6H_HH, hh_0_1)
119. R13_5_0,1: (nothing) => HH5_0,1
   modifier: hh_0,1 (raises the rate)
   rate = cell_0_1 * translation(T0_6H_HH, hh_0_1)
120. R13_6_0,1: (nothing) => HH6_0,1
   modifier: hh_0,1 (raises the rate)
   rate = cell_0_1 * translation(T0_6H_HH, hh_0_1)
121. R14_1_0,1: HH1_0,1 => (nothing)
   rate = cell_0_1 * T0_H_HH * HH1_0_1
122. R14_2_0,1: HH2_0,1 => (nothing)
   rate = cell_0_1 * T0_H_HH * HH2_0_1
123. R14_3_0,1: HH3_0,1 => (nothing)
   rate = cell_0_1 * T0_H_HH * HH3_0_1
124. R14_4_0,1: HH4_0,1 => (nothing)
   rate = cell_0_1 * T0_H_HH * HH4_0_1
125. R14_5_0,1: HH5_0,1 => (nothing)
   rate = cell_0_1 * T0_H_HH * HH5_0_1
126. R14_6_0,1: HH6_0,1 => (nothing)
   rate = cell_0_1 * T0_H_HH * HH6_0_1
127. R15_0,1: (nothing) => ptc_0,1
   modifiers: CI_0,1 (raises the rate), CN_0,1
   rate = cell_0_1 * transcription_inducer_repressor_pair(T0_H_ptc, CI_0_1, CN_0_1, nu_CNptc, kappa_CNptc, nu_CIptc, kappa_CIptc)
128. R16_0,1: ptc_0,1 => (nothing)
   rate = cell_0_1 * T0_H_ptc * ptc_0_1
129. R17_1_0,1: (nothing) => PTC1_0,1
   modifier: ptc_0,1 (raises the rate)
   rate = cell_0_1 * translation(T0_6H_PTC, ptc_0_1)
130. R17_2_0,1: (nothing) => PTC2_0,1
   modifier: ptc_0,1 (raises the rate)
   rate = cell_0_1 * translation(T0_6H_PTC, ptc_0_1)
131. R17_3_0,1: (nothing) => PTC3_0,1
   modifier: ptc_0,1 (raises the rate)
   rate = cell_0_1 * translation(T0_6H_PTC, ptc_0_1)
132. R17_4_0,1: (nothing) => PTC4_0,1
   modifier: ptc_0,1 (raises the rate)
   rate = cell_0_1 * translation(T0_6H_PTC, ptc_0_1)
133. R17_5_0,1: (nothing) => PTC5_0,1
   modifier: ptc_0,1 (raises the rate)
   rate = cell_0_1 * translation(T0_6H_PTC, ptc_0_1)
134. R17_6_0,1: (nothing) => PTC6_0,1
   modifier: ptc_0,1 (raises the rate)
   rate = cell_0_1 * translation(T0_6H_PTC, ptc_0_1)
135. R18_1_0,1: PTC1_0,1 => (nothing)
   rate = cell_0_1 * T0_H_PTC * PTC1_0_1
136. R18_2_0,1: PTC2_0,1 => (nothing)
   rate = cell_0_1 * T0_H_PTC * PTC2_0_1
137. R18_3_0,1: PTC3_0,1 => (nothing)
   rate = cell_0_1 * T0_H_PTC * PTC3_0_1
138. R18_4_0,1: PTC4_0,1 => (nothing)
   rate = cell_0_1 * T0_H_PTC * PTC4_0_1
139. R18_5_0,1: PTC5_0,1 => (nothing)
   rate = cell_0_1 * T0_H_PTC * PTC5_0_1
140. R18_6_0,1: PTC6_0,1 => (nothing)
   rate = cell_0_1 * T0_H_PTC * PTC6_0_1
141. R19_0,1: (nothing) => wg_0,1
   modifiers: CI_0,1, CN_0,1, IWG_0,1 (raises the rate)
   rate = cell_0_1 * transcription_inducer_repressor_pair___inducer(T0_H_wg, alpha_CIwg, CI_0_1, CN_0_1, nu_CNwg, kappa_CNwg, nu_CIwg, kappa_CIwg, alpha_WGwg, IWG_0_1, nu_WGwg, kappa_WGwg)
142. R20_0,1: wg_0,1 => (nothing)
   rate = cell_0_1 * T0_H_wg * wg_0_1
143. R21_0,1: (nothing) => IWG_0,1
   modifier: wg_0,1 (raises the rate)
   rate = cell_0_1 * translation(T0_H_IWG, wg_0_1)
144. R22_0,1: IWG_0,1 => (nothing)
   rate = cell_0_1 * T0_H_IWG * IWG_0_1
145. R23_1_0,1: IWG_0,1 => EWG1_0,1
   rate = cell_0_1 * T0_r_ExoWG_6 * IWG_0_1
146. R23_2_0,1: IWG_0,1 => EWG2_0,1
   rate = cell_0_1 * T0_r_ExoWG_6 * IWG_0_1
147. R23_3_0,1: IWG_0,1 => EWG3_0,1
   rate = cell_0_1 * T0_r_ExoWG_6 * IWG_0_1
148. R23_4_0,1: IWG_0,1 => EWG4_0,1
   rate = cell_0_1 * T0_r_ExoWG_6 * IWG_0_1
149. R23_5_0,1: IWG_0,1 => EWG5_0,1
   rate = cell_0_1 * T0_r_ExoWG_6 * IWG_0_1
150. R23_6_0,1: IWG_0,1 => EWG6_0,1
   rate = cell_0_1 * T0_r_ExoWG_6 * IWG_0_1
151. R24_1_0,1: EWG1_0,1 => IWG_0,1
   rate = cell_0_1 * T0_r_EndoWG * EWG1_0_1
152. R24_2_0,1: EWG2_0,1 => IWG_0,1
   rate = cell_0_1 * T0_r_EndoWG * EWG2_0_1
153. R24_3_0,1: EWG3_0,1 => IWG_0,1
   rate = cell_0_1 * T0_r_EndoWG * EWG3_0_1
154. R24_4_0,1: EWG4_0,1 => IWG_0,1
   rate = cell_0_1 * T0_r_EndoWG * EWG4_0_1
155. R24_5_0,1: EWG5_0,1 => IWG_0,1
   rate = cell_0_1 * T0_r_EndoWG * EWG5_0_1
156. R24_6_0,1: EWG6_0,1 => IWG_0,1
   rate = cell_0_1 * T0_r_EndoWG * EWG6_0_1
157. R25_1_0,1: EWG1_0,1 => (nothing)
   rate = cell_0_1 * T0_H_EWG * EWG1_0_1
158. R25_2_0,1: EWG2_0,1 => (nothing)
   rate = cell_0_1 * T0_H_EWG * EWG2_0_1
159. R25_3_0,1: EWG3_0,1 => (nothing)
   rate = cell_0_1 * T0_H_EWG * EWG3_0_1
160. R25_4_0,1: EWG4_0,1 => (nothing)
   rate = cell_0_1 * T0_H_EWG * EWG4_0_1
161. R25_5_0,1: EWG5_0,1 => (nothing)
   rate = cell_0_1 * T0_H_EWG * EWG5_0_1
162. R25_6_0,1: EWG6_0,1 => (nothing)
   rate = cell_0_1 * T0_H_EWG * EWG6_0_1
163. R26_16_0,1: EWG1_0,1 => EWG6_0,1
   rate = cell_0_1 * T0_r_LMxferWG * EWG1_0_1
164. R26_61_0,1: EWG6_0,1 => EWG1_0,1
   rate = cell_0_1 * T0_r_LMxferWG * EWG6_0_1
165. R26_12_0,1: EWG1_0,1 => EWG2_0,1
   rate = cell_0_1 * T0_r_LMxferWG * EWG1_0_1
166. R26_21_0,1: EWG2_0,1 => EWG1_0,1
   rate = cell_0_1 * T0_r_LMxferWG * EWG2_0_1
167. R26_23_0,1: EWG2_0,1 => EWG3_0,1
   rate = cell_0_1 * T0_r_LMxferWG * EWG2_0_1
168. R26_32_0,1: EWG3_0,1 => EWG2_0,1
   rate = cell_0_1 * T0_r_LMxferWG * EWG3_0_1
169. R26_34_0,1: EWG3_0,1 => EWG4_0,1
   rate = cell_0_1 * T0_r_LMxferWG * EWG3_0_1
170. R26_43_0,1: EWG4_0,1 => EWG3_0,1
   rate = cell_0_1 * T0_r_LMxferWG * EWG4_0_1
171. R26_45_0,1: EWG4_0,1 => EWG5_0,1
   rate = cell_0_1 * T0_r_LMxferWG * EWG4_0_1
172. R26_54_0,1: EWG5_0,1 => EWG4_0,1
   rate = cell_0_1 * T0_r_LMxferWG * EWG5_0_1
173. R26_56_0,1: EWG5_0,1 => EWG6_0,1
   rate = cell_0_1 * T0_r_LMxferWG * EWG5_0_1
174. R26_65_0,1: EWG6_0,1 => EWG5_0,1
   rate = cell_0_1 * T0_r_LMxferWG * EWG6_0_1
175. R27_16_0,1: PTC1_0,1 => PTC6_0,1
   rate = cell_0_1 * T0_r_LMxferWG * PTC1_0_1
176. R27_61_0,1: PTC6_0,1 => PTC1_0,1
   rate = cell_0_1 * T0_r_LMxferWG * PTC6_0_1
177. R27_12_0,1: PTC1_0,1 => PTC2_0,1
   rate = cell_0_1 * T0_r_LMxferWG * PTC1_0_1
178. R27_21_0,1: PTC2_0,1 => PTC1_0,1
   rate = cell_0_1 * T0_r_LMxferWG * PTC2_0_1
179. R27_23_0,1: PTC2_0,1 => PTC3_0,1
   rate = cell_0_1 * T0_r_LMxferWG * PTC2_0_1
180. R27_32_0,1: PTC3_0,1 => PTC2_0,1
   rate = cell_0_1 * T0_r_LMxferWG * PTC3_0_1
181. R27_34_0,1: PTC3_0,1 => PTC4_0,1
   rate = cell_0_1 * T0_r_LMxferWG * PTC3_0_1
182. R27_43_0,1: PTC4_0,1 => PTC3_0,1
   rate = cell_0_1 * T0_r_LMxferWG * PTC4_0_1
183. R27_45_0,1: PTC4_0,1 => PTC5_0,1
   rate = cell_0_1 * T0_r_LMxferWG * PTC4_0_1
184. R27_54_0,1: PTC5_0,1 => PTC4_0,1
   rate = cell_0_1 * T0_r_LMxferWG * PTC5_0_1
185. R27_56_0,1: PTC5_0,1 => PTC6_0,1
   rate = cell_0_1 * T0_r_LMxferWG * PTC5_0_1
186. R27_65_0,1: PTC6_0,1 => PTC5_0,1
   rate = cell_0_1 * T0_r_LMxferWG * PTC6_0_1
187. R28_16_0,1: HH1_0,1 => HH6_0,1
   rate = cell_0_1 * T0_r_LMxferHH * HH1_0_1
188. R28_61_0,1: HH6_0,1 => HH1_0,1
   rate = cell_0_1 * T0_r_LMxferHH * HH6_0_1
189. R28_12_0,1: HH1_0,1 => HH2_0,1
   rate = cell_0_1 * T0_r_LMxferHH * HH1_0_1
190. R28_21_0,1: HH2_0,1 => HH1_0,1
   rate = cell_0_1 * T0_r_LMxferHH * HH2_0_1
191. R28_23_0,1: HH2_0,1 => HH3_0,1
   rate = cell_0_1 * T0_r_LMxferHH * HH2_0_1
192. R28_32_0,1: HH3_0,1 => HH2_0,1
   rate = cell_0_1 * T0_r_LMxferHH * HH3_0_1
193. R28_34_0,1: HH3_0,1 => HH4_0,1
   rate = cell_0_1 * T0_r_LMxferHH * HH3_0_1
194. R28_43_0,1: HH4_0,1 => HH3_0,1
   rate = cell_0_1 * T0_r_LMxferHH * HH4_0_1
195. R28_45_0,1: HH4_0,1 => HH5_0,1
   rate = cell_0_1 * T0_r_LMxferHH * HH4_0_1
196. R28_54_0,1: HH5_0,1 => HH4_0,1
   rate = cell_0_1 * T0_r_LMxferHH * HH5_0_1
197. R28_56_0,1: HH5_0,1 => HH6_0,1
   rate = cell_0_1 * T0_r_LMxferHH * HH5_0_1
198. R28_65_0,1: HH6_0,1 => HH5_0,1
   rate = cell_0_1 * T0_r_LMxferHH * HH6_0_1
199. R29_1_0,1: PH1_0,1 => (nothing)
   rate = cell_0_1 * T0_H_PH * PH1_0_1
200. R29_2_0,1: PH2_0,1 => (nothing)
   rate = cell_0_1 * T0_H_PH * PH2_0_1
201. R29_3_0,1: PH3_0,1 => (nothing)
   rate = cell_0_1 * T0_H_PH * PH3_0_1
202. R29_4_0,1: PH4_0,1 => (nothing)
   rate = cell_0_1 * T0_H_PH * PH4_0_1
203. R29_5_0,1: PH5_0,1 => (nothing)
   rate = cell_0_1 * T0_H_PH * PH5_0_1
204. R29_6_0,1: PH6_0,1 => (nothing)
   rate = cell_0_1 * T0_H_PH * PH6_0_1
205. R01_0,2: (nothing) => en_0,2
   modifiers: EWG_T_0,2 (raises the rate), CN_0,2
   rate = transcription_inducer_repressor_pair(T0_H_en, EWG_T_0_2, CN_0_2, nu_CNen, kappa_CNen, nu_WGen, kappa_WGen)
206. R02_0,2: en_0,2 => (nothing)
   rate = cell_0_2 * T0_H_en * en_0_2
207. R03_0,2: (nothing) => EN_0,2
   modifier: en_0,2 (raises the rate)
   rate = cell_0_2 * translation(T0_H_EN, en_0_2)
208. R04_0,2: EN_0,2 => (nothing)
   rate = cell_0_2 * T0_H_EN * EN_0_2
209. R05_0,2: (nothing) => ci_0,2
   modifiers: B_0,2 (raises the rate), EN_0,2 (lowers the rate)
   rate = cell_0_2 * transcription_inducer_repressor_pair(T0_H_ci, B_0_2, EN_0_2, nu_ENci, kappa_ENci, nu_Bci, kappa_Bci)
210. R06_0,2: ci_0,2 => (nothing)
   rate = cell_0_2 * T0_H_ci * ci_0_2
211. R07_0,2: (nothing) => CI_0,2
   modifier: ci_0,2 (raises the rate)
   rate = cell_0_2 * translation(T0_H_CI, ci_0_2)
212. R08_0,2: CI_0,2 => (nothing)
   rate = cell_0_2 * T0_H_CI * CI_0_2
213. R09_0,2: CI_0,2 => CN_0,2
   modifier: PTC_T_0,2 (raises the rate)
   rate = cell_0_2 * first_order_w__activator(T0_C_CI, CI_0_2, PTC_T_0_2, nu_PTCCI, kappa_PTCCI)
214. R10_0,2: CN_0,2 => (nothing)
   rate = cell_0_2 * T0_H_CI * CN_0_2
215. R11_0,2: (nothing) => hh_0,2
   modifiers: EN_0,2 (raises the rate), CN_0,2
   rate = cell_0_2 * transcription_inducer_repressor_pair(T0_H_hh, EN_0_2, CN_0_2, nu_CNhh, kappa_CNhh, nu_ENhh, kappa_ENhh)
216. R12_0,2: hh_0,2 => (nothing)
   rate = cell_0_2 * T0_H_hh * hh_0_2
217. R13_1_0,2: (nothing) => HH1_0,2
   modifier: hh_0,2 (raises the rate)
   rate = cell_0_2 * translation(T0_6H_HH, hh_0_2)
218. R13_2_0,2: (nothing) => HH2_0,2
   modifier: hh_0,2 (raises the rate)
   rate = cell_0_2 * translation(T0_6H_HH, hh_0_2)
219. R13_3_0,2: (nothing) => HH3_0,2
   modifier: hh_0,2 (raises the rate)
   rate = cell_0_2 * translation(T0_6H_HH, hh_0_2)
220. R13_4_0,2: (nothing) => HH4_0,2
   modifier: hh_0,2 (raises the rate)
   rate = cell_0_2 * translation(T0_6H_HH, hh_0_2)
221. R13_5_0,2: (nothing) => HH5_0,2
   modifier: hh_0,2 (raises the rate)
   rate = cell_0_2 * translation(T0_6H_HH, hh_0_2)
222. R13_6_0,2: (nothing) => HH6_0,2
   modifier: hh_0,2 (raises the rate)
   rate = cell_0_2 * translation(T0_6H_HH, hh_0_2)
223. R14_1_0,2: HH1_0,2 => (nothing)
   rate = cell_0_2 * T0_H_HH * HH1_0_2
224. R14_2_0,2: HH2_0,2 => (nothing)
   rate = cell_0_2 * T0_H_HH * HH2_0_2
225. R14_3_0,2: HH3_0,2 => (nothing)
   rate = cell_0_2 * T0_H_HH * HH3_0_2
226. R14_4_0,2: HH4_0,2 => (nothing)
   rate = cell_0_2 * T0_H_HH * HH4_0_2
227. R14_5_0,2: HH5_0,2 => (nothing)
   rate = cell_0_2 * T0_H_HH * HH5_0_2
228. R14_6_0,2: HH6_0,2 => (nothing)
   rate = cell_0_2 * T0_H_HH * HH6_0_2
229. R15_0,2: (nothing) => ptc_0,2
   modifiers: CI_0,2 (raises the rate), CN_0,2
   rate = cell_0_2 * transcription_inducer_repressor_pair(T0_H_ptc, CI_0_2, CN_0_2, nu_CNptc, kappa_CNptc, nu_CIptc, kappa_CIptc)
230. R16_0,2: ptc_0,2 => (nothing)
   rate = cell_0_2 * T0_H_ptc * ptc_0_2
231. R17_1_0,2: (nothing) => PTC1_0,2
   modifier: ptc_0,2 (raises the rate)
   rate = cell_0_2 * translation(T0_6H_PTC, ptc_0_2)
232. R17_2_0,2: (nothing) => PTC2_0,2
   modifier: ptc_0,2 (raises the rate)
   rate = cell_0_2 * translation(T0_6H_PTC, ptc_0_2)
233. R17_3_0,2: (nothing) => PTC3_0,2
   modifier: ptc_0,2 (raises the rate)
   rate = cell_0_2 * translation(T0_6H_PTC, ptc_0_2)
234. R17_4_0,2: (nothing) => PTC4_0,2
   modifier: ptc_0,2 (raises the rate)
   rate = cell_0_2 * translation(T0_6H_PTC, ptc_0_2)
235. R17_5_0,2: (nothing) => PTC5_0,2
   modifier: ptc_0,2 (raises the rate)
   rate = cell_0_2 * translation(T0_6H_PTC, ptc_0_2)
236. R17_6_0,2: (nothing) => PTC6_0,2
   modifier: ptc_0,2 (raises the rate)
   rate = cell_0_2 * translation(T0_6H_PTC, ptc_0_2)
237. R18_1_0,2: PTC1_0,2 => (nothing)
   rate = cell_0_2 * T0_H_PTC * PTC1_0_2
238. R18_2_0,2: PTC2_0,2 => (nothing)
   rate = cell_0_2 * T0_H_PTC * PTC2_0_2
239. R18_3_0,2: PTC3_0,2 => (nothing)
   rate = cell_0_2 * T0_H_PTC * PTC3_0_2
240. R18_4_0,2: PTC4_0,2 => (nothing)
   rate = cell_0_2 * T0_H_PTC * PTC4_0_2
241. R18_5_0,2: PTC5_0,2 => (nothing)
   rate = cell_0_2 * T0_H_PTC * PTC5_0_2
242. R18_6_0,2: PTC6_0,2 => (nothing)
   rate = cell_0_2 * T0_H_PTC * PTC6_0_2
243. R19_0,2: (nothing) => wg_0,2
   modifiers: CI_0,2, CN_0,2, IWG_0,2 (raises the rate)
   rate = cell_0_2 * transcription_inducer_repressor_pair___inducer(T0_H_wg, alpha_CIwg, CI_0_2, CN_0_2, nu_CNwg, kappa_CNwg, nu_CIwg, kappa_CIwg, alpha_WGwg, IWG_0_2, nu_WGwg, kappa_WGwg)
244. R20_0,2: wg_0,2 => (nothing)
   rate = cell_0_2 * T0_H_wg * wg_0_2
245. R21_0,2: (nothing) => IWG_0,2
   modifier: wg_0,2 (raises the rate)
   rate = cell_0_2 * translation(T0_H_IWG, wg_0_2)
246. R22_0,2: IWG_0,2 => (nothing)
   rate = cell_0_2 * T0_H_IWG * IWG_0_2
247. R23_1_0,2: IWG_0,2 => EWG1_0,2
   rate = cell_0_2 * T0_r_ExoWG_6 * IWG_0_2
248. R23_2_0,2: IWG_0,2 => EWG2_0,2
   rate = cell_0_2 * T0_r_ExoWG_6 * IWG_0_2
249. R23_3_0,2: IWG_0,2 => EWG3_0,2
   rate = cell_0_2 * T0_r_ExoWG_6 * IWG_0_2
250. R23_4_0,2: IWG_0,2 => EWG4_0,2
   rate = cell_0_2 * T0_r_ExoWG_6 * IWG_0_2
251. R23_5_0,2: IWG_0,2 => EWG5_0,2
   rate = cell_0_2 * T0_r_ExoWG_6 * IWG_0_2
252. R23_6_0,2: IWG_0,2 => EWG6_0,2
   rate = cell_0_2 * T0_r_ExoWG_6 * IWG_0_2
253. R24_1_0,2: EWG1_0,2 => IWG_0,2
   rate = cell_0_2 * T0_r_EndoWG * EWG1_0_2
254. R24_2_0,2: EWG2_0,2 => IWG_0,2
   rate = cell_0_2 * T0_r_EndoWG * EWG2_0_2
255. R24_3_0,2: EWG3_0,2 => IWG_0,2
   rate = cell_0_2 * T0_r_EndoWG * EWG3_0_2
256. R24_4_0,2: EWG4_0,2 => IWG_0,2
   rate = cell_0_2 * T0_r_EndoWG * EWG4_0_2
257. R24_5_0,2: EWG5_0,2 => IWG_0,2
   rate = cell_0_2 * T0_r_EndoWG * EWG5_0_2
258. R24_6_0,2: EWG6_0,2 => IWG_0,2
   rate = cell_0_2 * T0_r_EndoWG * EWG6_0_2
259. R25_1_0,2: EWG1_0,2 => (nothing)
   rate = cell_0_2 * T0_H_EWG * EWG1_0_2
260. R25_2_0,2: EWG2_0,2 => (nothing)
   rate = cell_0_2 * T0_H_EWG * EWG2_0_2
261. R25_3_0,2: EWG3_0,2 => (nothing)
   rate = cell_0_2 * T0_H_EWG * EWG3_0_2
262. R25_4_0,2: EWG4_0,2 => (nothing)
   rate = cell_0_2 * T0_H_EWG * EWG4_0_2
263. R25_5_0,2: EWG5_0,2 => (nothing)
   rate = cell_0_2 * T0_H_EWG * EWG5_0_2
264. R25_6_0,2: EWG6_0,2 => (nothing)
   rate = cell_0_2 * T0_H_EWG * EWG6_0_2
265. R26_16_0,2: EWG1_0,2 => EWG6_0,2
   rate = cell_0_2 * T0_r_LMxferWG * EWG1_0_2
266. R26_61_0,2: EWG6_0,2 => EWG1_0,2
   rate = cell_0_2 * T0_r_LMxferWG * EWG6_0_2
267. R26_12_0,2: EWG1_0,2 => EWG2_0,2
   rate = cell_0_2 * T0_r_LMxferWG * EWG1_0_2
268. R26_21_0,2: EWG2_0,2 => EWG1_0,2
   rate = cell_0_2 * T0_r_LMxferWG * EWG2_0_2
269. R26_23_0,2: EWG2_0,2 => EWG3_0,2
   rate = cell_0_2 * T0_r_LMxferWG * EWG2_0_2
270. R26_32_0,2: EWG3_0,2 => EWG2_0,2
   rate = cell_0_2 * T0_r_LMxferWG * EWG3_0_2
271. R26_34_0,2: EWG3_0,2 => EWG4_0,2
   rate = cell_0_2 * T0_r_LMxferWG * EWG3_0_2
272. R26_43_0,2: EWG4_0,2 => EWG3_0,2
   rate = cell_0_2 * T0_r_LMxferWG * EWG4_0_2
273. R26_45_0,2: EWG4_0,2 => EWG5_0,2
   rate = cell_0_2 * T0_r_LMxferWG * EWG4_0_2
274. R26_54_0,2: EWG5_0,2 => EWG4_0,2
   rate = cell_0_2 * T0_r_LMxferWG * EWG5_0_2
275. R26_56_0,2: EWG5_0,2 => EWG6_0,2
   rate = cell_0_2 * T0_r_LMxferWG * EWG5_0_2
276. R26_65_0,2: EWG6_0,2 => EWG5_0,2
   rate = cell_0_2 * T0_r_LMxferWG * EWG6_0_2
277. R27_16_0,2: PTC1_0,2 => PTC6_0,2
   rate = cell_0_2 * T0_r_LMxferWG * PTC1_0_2
278. R27_61_0,2: PTC6_0,2 => PTC1_0,2
   rate = cell_0_2 * T0_r_LMxferWG * PTC6_0_2
279. R27_12_0,2: PTC1_0,2 => PTC2_0,2
   rate = cell_0_2 * T0_r_LMxferWG * PTC1_0_2
280. R27_21_0,2: PTC2_0,2 => PTC1_0,2
   rate = cell_0_2 * T0_r_LMxferWG * PTC2_0_2
281. R27_23_0,2: PTC2_0,2 => PTC3_0,2
   rate = cell_0_2 * T0_r_LMxferWG * PTC2_0_2
282. R27_32_0,2: PTC3_0,2 => PTC2_0,2
   rate = cell_0_2 * T0_r_LMxferWG * PTC3_0_2
283. R27_34_0,2: PTC3_0,2 => PTC4_0,2
   rate = cell_0_2 * T0_r_LMxferWG * PTC3_0_2
284. R27_43_0,2: PTC4_0,2 => PTC3_0,2
   rate = cell_0_2 * T0_r_LMxferWG * PTC4_0_2
285. R27_45_0,2: PTC4_0,2 => PTC5_0,2
   rate = cell_0_2 * T0_r_LMxferWG * PTC4_0_2
286. R27_54_0,2: PTC5_0,2 => PTC4_0,2
   rate = cell_0_2 * T0_r_LMxferWG * PTC5_0_2
287. R27_56_0,2: PTC5_0,2 => PTC6_0,2
   rate = cell_0_2 * T0_r_LMxferWG * PTC5_0_2
288. R27_65_0,2: PTC6_0,2 => PTC5_0,2
   rate = cell_0_2 * T0_r_LMxferWG * PTC6_0_2
289. R28_16_0,2: HH1_0,2 => HH6_0,2
   rate = cell_0_2 * T0_r_LMxferHH * HH1_0_2
290. R28_61_0,2: HH6_0,2 => HH1_0,2
   rate = cell_0_2 * T0_r_LMxferHH * HH6_0_2
291. R28_12_0,2: HH1_0,2 => HH2_0,2
   rate = cell_0_2 * T0_r_LMxferHH * HH1_0_2
292. R28_21_0,2: HH2_0,2 => HH1_0,2
   rate = cell_0_2 * T0_r_LMxferHH * HH2_0_2
293. R28_23_0,2: HH2_0,2 => HH3_0,2
   rate = cell_0_2 * T0_r_LMxferHH * HH2_0_2
294. R28_32_0,2: HH3_0,2 => HH2_0,2
   rate = cell_0_2 * T0_r_LMxferHH * HH3_0_2
295. R28_34_0,2: HH3_0,2 => HH4_0,2
   rate = cell_0_2 * T0_r_LMxferHH * HH3_0_2
296. R28_43_0,2: HH4_0,2 => HH3_0,2
   rate = cell_0_2 * T0_r_LMxferHH * HH4_0_2
297. R28_45_0,2: HH4_0,2 => HH5_0,2
   rate = cell_0_2 * T0_r_LMxferHH * HH4_0_2
298. R28_54_0,2: HH5_0,2 => HH4_0,2
   rate = cell_0_2 * T0_r_LMxferHH * HH5_0_2
299. R28_56_0,2: HH5_0,2 => HH6_0,2
   rate = cell_0_2 * T0_r_LMxferHH * HH5_0_2
300. R28_65_0,2: HH6_0,2 => HH5_0,2
   rate = cell_0_2 * T0_r_LMxferHH * HH6_0_2
301. R29_1_0,2: PH1_0,2 => (nothing)
   rate = cell_0_2 * T0_H_PH * PH1_0_2
302. R29_2_0,2: PH2_0,2 => (nothing)
   rate = cell_0_2 * T0_H_PH * PH2_0_2
303. R29_3_0,2: PH3_0,2 => (nothing)
   rate = cell_0_2 * T0_H_PH * PH3_0_2
304. R29_4_0,2: PH4_0,2 => (nothing)
   rate = cell_0_2 * T0_H_PH * PH4_0_2
305. R29_5_0,2: PH5_0,2 => (nothing)
   rate = cell_0_2 * T0_H_PH * PH5_0_2
306. R29_6_0,2: PH6_0,2 => (nothing)
   rate = cell_0_2 * T0_H_PH * PH6_0_2
307. R01_0,3: (nothing) => en_0,3
   modifiers: EWG_T_0,3 (raises the rate), CN_0,3
   rate = transcription_inducer_repressor_pair(T0_H_en, EWG_T_0_3, CN_0_3, nu_CNen, kappa_CNen, nu_WGen, kappa_WGen)
308. R02_0,3: en_0,3 => (nothing)
   rate = cell_0_3 * T0_H_en * en_0_3
309. R03_0,3: (nothing) => EN_0,3
   modifier: en_0,3 (raises the rate)
   rate = cell_0_3 * translation(T0_H_EN, en_0_3)
310. R04_0,3: EN_0,3 => (nothing)
   rate = cell_0_3 * T0_H_EN * EN_0_3
311. R05_0,3: (nothing) => ci_0,3
   modifiers: B_0,3 (raises the rate), EN_0,3 (lowers the rate)
   rate = cell_0_3 * transcription_inducer_repressor_pair(T0_H_ci, B_0_3, EN_0_3, nu_ENci, kappa_ENci, nu_Bci, kappa_Bci)
312. R06_0,3: ci_0,3 => (nothing)
   rate = cell_0_3 * T0_H_ci * ci_0_3
313. R07_0,3: (nothing) => CI_0,3
   modifier: ci_0,3 (raises the rate)
   rate = cell_0_3 * translation(T0_H_CI, ci_0_3)
314. R08_0,3: CI_0,3 => (nothing)
   rate = cell_0_3 * T0_H_CI * CI_0_3
315. R09_0,3: CI_0,3 => CN_0,3
   modifier: PTC_T_0,3 (raises the rate)
   rate = cell_0_3 * first_order_w__activator(T0_C_CI, CI_0_3, PTC_T_0_3, nu_PTCCI, kappa_PTCCI)
316. R10_0,3: CN_0,3 => (nothing)
   rate = cell_0_3 * T0_H_CI * CN_0_3
317. R11_0,3: (nothing) => hh_0,3
   modifiers: EN_0,3 (raises the rate), CN_0,3
   rate = cell_0_3 * transcription_inducer_repressor_pair(T0_H_hh, EN_0_3, CN_0_3, nu_CNhh, kappa_CNhh, nu_ENhh, kappa_ENhh)
318. R12_0,3: hh_0,3 => (nothing)
   rate = cell_0_3 * T0_H_hh * hh_0_3
319. R13_1_0,3: (nothing) => HH1_0,3
   modifier: hh_0,3 (raises the rate)
   rate = cell_0_3 * translation(T0_6H_HH, hh_0_3)
320. R13_2_0,3: (nothing) => HH2_0,3
   modifier: hh_0,3 (raises the rate)
   rate = cell_0_3 * translation(T0_6H_HH, hh_0_3)
321. R13_3_0,3: (nothing) => HH3_0,3
   modifier: hh_0,3 (raises the rate)
   rate = cell_0_3 * translation(T0_6H_HH, hh_0_3)
322. R13_4_0,3: (nothing) => HH4_0,3
   modifier: hh_0,3 (raises the rate)
   rate = cell_0_3 * translation(T0_6H_HH, hh_0_3)
323. R13_5_0,3: (nothing) => HH5_0,3
   modifier: hh_0,3 (raises the rate)
   rate = cell_0_3 * translation(T0_6H_HH, hh_0_3)
324. R13_6_0,3: (nothing) => HH6_0,3
   modifier: hh_0,3 (raises the rate)
   rate = cell_0_3 * translation(T0_6H_HH, hh_0_3)
325. R14_1_0,3: HH1_0,3 => (nothing)
   rate = cell_0_3 * T0_H_HH * HH1_0_3
326. R14_2_0,3: HH2_0,3 => (nothing)
   rate = cell_0_3 * T0_H_HH * HH2_0_3
327. R14_3_0,3: HH3_0,3 => (nothing)
   rate = cell_0_3 * T0_H_HH * HH3_0_3
328. R14_4_0,3: HH4_0,3 => (nothing)
   rate = cell_0_3 * T0_H_HH * HH4_0_3
329. R14_5_0,3: HH5_0,3 => (nothing)
   rate = cell_0_3 * T0_H_HH * HH5_0_3
330. R14_6_0,3: HH6_0,3 => (nothing)
   rate = cell_0_3 * T0_H_HH * HH6_0_3
331. R15_0,3: (nothing) => ptc_0,3
   modifiers: CI_0,3 (raises the rate), CN_0,3
   rate = cell_0_3 * transcription_inducer_repressor_pair(T0_H_ptc, CI_0_3, CN_0_3, nu_CNptc, kappa_CNptc, nu_CIptc, kappa_CIptc)

This is vonDassow2000 - Segment Polarity Network model on 1x4 grid of cells (BioModels BIOMD0000001065).

Organism: Rhodococcus ruber
Publication: doi:10.1038/35018085
Annotated as: GO:0007367

This is the segment polarity network model described by von Dassow et al. (2000). It represents a toroidal hexagonal array of cells (1x4), where each cell can express various genes (wingless engrailed, hedgehog, cubitus interruptus, and patched) and where their protein products interact within a cell, and across neighboring cells. (part 2 of 3)